MNXR133926: Delta(3)-Delta(2)-enoyl-CoA isomerase

Reaction: (2E)-tetradecenoyl-CoA = cis-3-Tetradecenoyl-CoA
Not balanced or not checked.
Compounds:
- (2E)-tetradecenoyl-CoA (MNXM1104173; chebi:61405), C35H56N7O17P3S, charge -4, SMILES CCCCCCCCCCC/C=C/C(=O)SCCNC(=O)CCNC(=O)[C@H](O)C(C)(C)COP(=O)([O-])OP(=O)([O-])OC[C@H]1O[C@@H](N2C=NC3=C2N=CN=C3N)[C@H](O)[C@@H]1OP(=O)([O-])[O-]
- cis-3-Tetradecenoyl-CoA (MNXM167444; sabiorkM:23781)
EC numbers: 5.3.3.8 (Delta(3)-Delta(2)-enoyl-CoA isomerase)

The same reaction in each source database:
- SABIO-RK 9704: cis-3-Tetradecenoyl-CoA = trans-Tetradec-2-enoyl-CoA
